Automatic matches of the figure's words to Homo sapiens gene names (unchecked): SRC, SEA, MST1R, SLC25A1, KLK3, SH2B2, ZNF346

Caption: Transcriptional responses of five key metabolic pathways (taurine and hypotaurine metabolism, phenylalanine metabolism, sulfur metabolism, alpha-linolenic acid and salicylic acid) in soybean roots subjected to AsV and nSe treatment. The heatmaps presented depict the log2 fold change values of differentially expressed genes (DEGs), facilitating the visualization of transcriptional alterations across various treatment groups: CK (untreated control), AsV (arsenate stress alone), nSeA (10 µmol L− 1 SeNPs plus AsV), and nSeB (25 µmol L− 1 SeNPs plus AsV). Reactive oxygen species (ROS), Jasmonate-zim domain (JAZ), MYELOCYTOMATOSIS 2 (MYC2)
Paper: Nano-selenium mitigates arsenate toxicity in soybean roots by modulating phenylalanine and salicylic acid pathways. Muhammad Zeeshan, et al. BMC Plant Biol. 2025;25(NA). PMC12105357, F7
Pathway figure: Transcriptional responses of five key metabolic pathways (taurine and hypotaurine metabolism, phenylalanine metabolism, sulfur metabolism, alpha-linolenic acid and salicylic acid) in soybean roots subjected to AsV and nSe treatment
